Choline degradation in Oleidesulfovibrio alaskensis (strain ATCC BAA-1058 / DSM 17464 / G20) (Desulfovibrio alaskensis)

Class: Amine and polyamine metabolism

Member: Choline trimethylamine-lyase, gene cutC (Dde_3282), UniProt Q30W70, EC 4.3.99.4
  choline = trimethylamine + acetaldehyde [RHEA:35095] PMID:23151509
  Evidence for the pathway: experimental (PMID:23151509)
Member: Choline trimethylamine-lyase activating enzyme, gene cutD (Dde_3281), UniProt Q30W71, EC 1.97.1.-
  glycyl-[protein] + reduced [flavodoxin] + S-adenosyl-L-methionine = glycin-2-yl radical-[protein] + semiquinone [flavodoxin] + 5'-deoxyadenosine + L-methionine + H(+) [RHEA:61976] PMID:23151509
  Cofactors: [4Fe-4S] cluster
  Evidence for the pathway: experimental (PMID:23151509)
